Nedocromil
Rattus norvegicus, Comparative Toxicogenomics Database, MeSH D017835

Effects on cell and tissue processes:
- Nedocromil inhibits the reaction [p-Methoxy-N-methylphenethylamine results in increased histamine secretion mediated by immunoglobulin], in Mast Cells, Cells, Cultured (PMID 10823351)
- Nedocromil inhibits the reaction [p-Methoxy-N-methylphenethylamine results in increased leukocyte degranulation], in Mast Cells, Cells, Cultured (PMID 10823351)
